Involvement of Abscicic Acid Biosynthetic Pathway in Stress Responses in Plants.Drought, cold, and/or high salinity induce an increase in VP14 activity
Structural Insights into Maize Viviparous14, a Key Enzyme in the Biosynthesis of the Phytohormone Abscisic Acid. Simon A.J. Messing, et al. Plant Cell. 2010 Sep;22(9):2970-2980. PMC2965545, F1

Involvement of Abscicic Acid Biosynthetic Pathway in Stress Responses in Plants.Drought, cold, and/or high salinity induce an increase in VP14 activity. The resulting elevation of ABA levels leads to the appropriate biological responses.
